Organism: Homo sapiens

Ligands in cell-cell communication lists:
- TNFRSF1A (Tumor necrosis factor receptor superfamily member 1A): listed by HPMR (via LIANA); most lists have ligand and receptor the other way round
- TNFRSF1B (Tumor necrosis factor receptor superfamily member 1B): listed by HPMR (via LIANA); most lists have ligand and receptor the other way round

Receptor: TNF
Protein name: Tumor necrosis factor